MNXR169422: reaction in the MetaNetX namespace

Reaction: adenosine 3',5'-bisphosphate (MNXM1103458) + hexanoyl-4'-phosphopantetheine (MNXM163409) + 2 H(+) (MNXM1) = hexanoyl-CoA (MNXM1103616) + H2O (WATER)
Mass and charge balanced.
Compounds:
- adenosine 3',5'-bisphosphate (MNXM1103458; chebi:58343), C10H11N5O10P2, charge -4, SMILES NC1=NC=NC2=C1N=CN2[C@@H]1O[C@H](COP(=O)([O-])[O-])[C@@H](OP(=O)([O-])[O-])[C@H]1O
- hexanoyl-4'-phosphopantetheine (MNXM163409; chebi:132012), C17H31N2O8PS, charge -2, SMILES CCCCCC(=O)SCCNC(=O)CCNC(=O)[C@H](O)C(C)(C)COP(=O)([O-])[O-]
- H(+) (MNXM1; mnx:PROTON), H, charge 1, SMILES [H+]
- hexanoyl-CoA (MNXM1103616; chebi:62620), C27H42N7O17P3S, charge -4, SMILES CCCCCC(=O)SCCNC(=O)CCNC(=O)[C@H](O)C(C)(C)COP(=O)([O-])OP(=O)([O-])OC[C@H]1O[C@@H](N2C=NC3=C2N=CN=C3N)[C@H](O)[C@@H]1OP(=O)([O-])[O-]
- H2O (WATER; mnx:WATER), H2O, charge 0, SMILES [H]O[H]

The same reaction in each source database:
- Rhea 49980: hexanoyl-CoA + H2O = hexanoyl-4'-phosphopantetheine + adenosine 3',5'-bisphosphate + 2 H(+)
